CCKBR
Organism: Homo sapiens
Identifier: P32239
Protein name: Gastrin/cholecystokinin type B receptor

Regulation collected from pathway and interaction resources:
1. CCK (Cholecystokinin) activates CCKBR [BioGRID, CellChatDB, CellPhoneDB, CellTalkDB, EMBRACE, Fantom5, Guide2Pharma, HINT, HPMR, HPRD, Lit-BM-17, Ramilowski2015, SIGNOR, STRING, Wang, connectomeDB2020, iTALK, scConnect; PMID 10368033, 10438490, 12695525, 15001692, 15068617, 15520004, 7681836, 8349705, 35672283, 23597562]
2. GAST (Gastrin) activates CCKBR [CellPhoneDB, CellTalkDB, DIP, EMBRACE, Fantom5, Guide2Pharma, HINT, HPMR, ICELLNET, KEGG, Ramilowski2015, SIGNOR, STRING, Wang, connectomeDB2020, iTALK, scConnect; PMID 7681836, 8824290, 34556863, 35672283, 8349705, 10368033]
3. ADRB2 (Beta-2 adrenergic receptor) acts on CCKBR [Cellinker, HINT; PMID 23023127, 24561123, 28298427]
4. CCR4 (C-C chemokine receptor type 4) acts on CCKBR [Cellinker; PMID 23023127]
5. DRD2 (Dopamine receptor D2) acts on CCKBR [Cellinker; PMID 23023127]
6. MYC (Myc proto-oncogene protein) induces transcription of CCKBR [DoRothEA-A, HTRI, HTRIdb, RegNetwork, TRED, DoRothEA confidence A; PMID 12695333]
7. hsa-miR-148a targets the mRNA of CCKBR [miRTarBase; PMID 20422307, 21168126, 23975374, 27518872]
8. hsa-miR-148b targets the mRNA of CCKBR [miRTarBase, miRecords; PMID 21205300, 22020560]
9. hsa-miR-152-3p targets the mRNA of CCKBR [miRTarBase; PMID 20422307]
10. 3084441 acts on CCKBR [Guide2Pharma; PMID 7681836]
11. Binding partners, no direction known: ABL1 [DOMINO, SPIKE; PMID 17474147]; FYN [DOMINO, SPIKE; PMID 17474147]; NCK1 [DOMINO, SPIKE; PMID 17474147]; PPP1R9B [HPRD, SPIKE; PMID 17464283]; PTPN11 [HPRD, IntAct, Lit-BM-17, SPIKE; PMID 16963136]

Intercellular roles and location: adhesion, cell adhesion, cell surface, extracellular, plasma membrane, plasma membrane transmembrane, receptor, transmembrane
SIGNOR pathways: GPCR_CRC
NetPath pathways: Gastrin